Organism: Homo sapiens

Regulation collected from pathway and interaction resources:
1. LEF1 (Lymphoid enhancer-binding factor 1) activates [this gene product] [SPIKE; PMID 20336373]
2. LEF1 (Lymphoid enhancer-binding factor 1) induces transcription of [this gene product] [ExTRI, GEREDB, NTNU.Curated; PMID 20336373]
3. Binding partners, no direction known: FAS [Cui2007, HPRD, SPIKE; PMID 10535980, 16189514]

Intercellular roles and location: cell surface, intracellular, plasma membrane, transmembrane

Target: FAIM2
Identifier: Q9BWQ8
Protein name: Protein lifeguard 2